MNXR117499: reaction in the MetaNetX namespace

Reaction: 2 CO2 (MNXM13) + O-(S-3-oxobutanoylpantetheine-4'-phosphoryl)-L-serine residue (MNXM727387) + a soluble [acyl-carrier protein] (MNXM740695) = 2 H(+) (MNXM1) + 2 a malonyl-[acp] (MNXM731939)
Mass and charge balanced.
Compounds:
- CO2 (MNXM13; chebi:16526), CO2, charge 0, SMILES O=C=O
- O-(S-3-oxobutanoylpantetheine-4'-phosphoryl)-L-serine residue (MNXM727387; chebi:78450), C18H29N3O10PS*2, charge -1, SMILES [*]N[C@@H](COP(=O)([O-])OCC(C)(C)[C@@H](O)C(=O)NCCC(=O)NCCSC(=O)CC(C)=O)C([*])=O
- a soluble [acyl-carrier protein] (MNXM740695; metacycM:ACP), C14H25N3O8PS*2, charge -1, SMILES [*]N[C@@H](COP(=O)([O-])OCC(C)(C)[C@@H](O)C(=O)NCCC(=O)NCCS)C([*])=O
- H(+) (MNXM1; mnx:PROTON), H, charge 1, SMILES [H+]
- a malonyl-[acp] (MNXM731939; metacycM:MALONYL-ACP), C17H26N3O11PS*2, charge -2, SMILES [*]N[C@@H](COP(=O)([O-])OCC(C)(C)[C@@H](O)C(=O)NCCC(=O)NCCSC(=O)CC(=O)[O-])C([*])=O
EC numbers: 2.3.1

The same reaction in each source database:
- MetaCyc RXN-12361: 2 a malonyl-[acp] + 2 H+ => an acetoacetyl-[acp] + 2 CO2 + a soluble [acyl-carrier protein]
